Organism: Escherichia coli O127:H6 (strain E2348/69 / EPEC)

Member: Glycerol-3-phosphate dehydrogenase [NAD(P)+], gene gpsA (E2348C_3857), UniProt B7ULG4, EC 1.1.1.94
  dihydroxyacetone phosphate + NADH + H(+) => sn-glycerol 3-phosphate + NAD(+) [RHEA:11092]
  dihydroxyacetone phosphate + NADPH + H(+) => sn-glycerol 3-phosphate + NADP(+) [RHEA:11096]
  Location: Cytoplasm
  Evidence for the pathway: by sequence model

Pathway: glycerophospholipid metabolism (membrane lipid metabolism) in Escherichia coli O127:H6 (strain E2348/69 / EPEC).
